Pathway: protein lipoylation via endogenous pathway
Organism: Aspergillus fumigatus (strain CBS 144.89 / FGSC A1163 / CEA10) (Neosartorya fumigata)

Class: Protein modification

Sub-pathway: protein N(6)-(lipoyl)lysine from octanoyl-[acyl-carrier-protein]
Step 2 of 2: Lipoyl synthase, mitochondrial, gene AFUB_042490, UniProt B0XYY2, EC 2.8.1.8
  [[Fe-S] cluster scaffold protein carrying a second [4Fe-4S](2+) cluster] + N(6)-octanoyl-L-lysyl-[protein] + 2 oxidized [2Fe-2S]-[ferredoxin] + 2 S-adenosyl-L-methionine + 4 H(+) = [[Fe-S] cluster scaffold protein] + N(6)-[(R)-dihydrolipoyl]-L-lysyl-[protein] + 4 Fe(3+) + 2 hydrogen sulfide + 2 5'-deoxyadenosine + 2 L-methionine + 2 reduced [2Fe-2S]-[ferredoxin] [RHEA:16585]
  Cofactors: [4Fe-4S] cluster
  Location: Mitochondrion
  Evidence for the pathway: by sequence model
